MNXR197397: reaction in the MetaNetX namespace

Reaction: 2 2,4',6,6'-Tetranitro-2',4-azoxytoluene + 4 H2O = 2 4-hydroxylamino-2,6-dinitrotoluene + 2 2-hydroxylamino-4,6-dinitrotoluene + O2
Mass and charge balanced.
Compounds:
- 2,4',6,6'-Tetranitro-2',4-azoxytoluene (MNXM1370728; chebi:80487), C14H10N6O9, charge 0, SMILES CC1=C([N+](=O)[O-])C=C([N+](=O)[O-])C=C1/N=[N+](\[O-])C1=CC([N+](=O)[O-])=C(C)C([N+](=O)[O-])=C1
- H2O (WATER; mnx:WATER), H2O, charge 0, SMILES [H]O[H]
- 4-hydroxylamino-2,6-dinitrotoluene (MNXM1803; chebi:20408), C7H7N3O5, charge 0, SMILES CC1=C([N+](=O)[O-])C=C(NO)C=C1[N+](=O)[O-]
- 2-hydroxylamino-4,6-dinitrotoluene (MNXM2475; chebi:19644), C7H7N3O5, charge 0, SMILES CC1=C([N+](=O)[O-])C=C([N+](=O)[O-])C=C1NO
- O2 (MNXM735438; chebi:15379), O2, charge 0, SMILES O=O

The same reaction in each source database:
- KEGG R08037: 2 4-Hydroxylamino-2,6-dinitrotoluene + 2 2-Hydroxylamino-4,6-dinitrotoluene + Oxygen <=> 2 2,4',6,6'-Tetranitro-2',4-azoxytoluene + 4 H2O
